Automatic matches of the figure's words to Homo sapiens gene names (unchecked): APC, CTNNB1, HBP1, CD44, BCL9

Caption: Schematic representation of the current regulatory model of Wnt/β-catenin signaling, and the Wnt-targeting natural compounds which are currently under investigation. AKT, serine/threonine-protein kinase; APC, adenomatous polyposis coli; BCL9, B cell lymphoma 9 co-activator; β-TrCP, E3 ubiquitin ligase; CBP, CREB-binding protein; CK, casein kinase; DKK, Dickkopf; Dvl, dishevelled; GBP, GSK3-binding protein; GSK, glycogen synthase kinase; LEF, lymphoid enhancer factor; LRP, LDL receptor-related protein; MBOAT, membrane-bound O-acyltransferase; P, phosphorylation; p300, E1A associated protein; PYGO, Pygopus co-activator; sFRP, secreted Frizzled-related protein; TCF, T-cell factor; ub, ubiquitination. The compounds that are currently explored in clinical studies are marked in red colour.
Paper: Nature-derived compounds modulating Wnt/β-catenin pathway: a preventive and therapeutic opportunity in neoplastic diseases. Gianluca Sferrazza, et al. Acta Pharm Sin B. 2020 Oct;10(10):1814-1834. PMC7606110, Figure 1
Pathway figure: Current regulatory model of Wnt/Beta-catenin signaling, and the Wnt-targeting natural compounds which are currently under investigation
